A compound

Properties
* Formula: C5H9NO3S
* Exact mass: 163.0303
* Mol weight: 163.20

The compound described above: Tiopronin
KEGG compound C12876

Comment
* Same as: D01430

Cross-references
* CAS: 1953-02-2
* PubChem: 583265
* ChEBI: 32229
